MNXR108504: 10-hydroxydecanoate:NAD+ 10-oxidoreductase

Reaction: NADH + H(+) + 10-oxodecanoate = 10-hydroxydecanoate + NAD(+)
Mass and charge balanced.
EC numbers: 1.1.1.66 (omega-hydroxydecanoate dehydrogenase)

The same reaction in each source database:
- KEGG R03886 (10-hydroxydecanoate:NAD+ 10-oxidoreductase): 10-Hydroxydecanoic acid + NAD+ <=> 10-Oxodecanoate + NADH + H+
- MetaCyc OMEGA-HYDROXYDECANOATE-DEHYDROGENASE-RXN: 10-hydroxydecanoate + NAD+ = 10-oxodecanoate + NADH + H+
- Rhea 20880: 10-hydroxydecanoate + NAD(+) = 10-oxodecanoate + NADH + H(+)
- ModelSEED rxn02742 (10-Hydroxydecanoate:NAD+ 10-oxidoreductase; 10-hydroxydecanoate:NAD+ 10-oxidoreductase; R03886; omega-hydroxydecanoate dehydrogenase): NAD + 10-Hydroxydecanoate = NADH + H+ + 10-Oxodecanoate
